tetrachlorodian
organism not stated, Comparative Toxicogenomics Database, MeSH C041181

Tetrachlorodian binds to protein:
- PPARG (PMID 23959441)

Interactions in context:
- TYR protein modified form results in increased degradation of tetrachlorodian (PMID 21125313)
